LPS O-antigen biosynthesis in Plesiomonas shigelloides (Aeromonas shigelloides)

Class: Bacterial outer membrane biogenesis

Member: UDP-N-acetylglucosamine 4-epimerase, gene wbgU, UniProt Q7BJX9, EC 5.1.3.7
  UDP-N-acetyl-alpha-D-glucosamine = UDP-N-acetyl-alpha-D-galactosamine [RHEA:20517] PMID:12484781, PMID:21810411
  Cofactors: NAD(+)
  Function: Catalyzes the epimerization of UDP-N-acetylglucosamine (UDP-GlcNAc) to UDP-N-acetylgalactosamine (UDP-GalNAc). Has very low epimerase activity with UDP-Glc and UDP-Gal. Plays a role in the biosynthesis of 2-acetamino-2-deoxy-L-altruronic acid, a building block of the O-antigen in bacterial lipopolysaccharide (LPS).
  Evidence for the pathway: curator inference (PMID:12484781, PMID:21384454)
